Prokaryotic Defense System
KEGG BRITE hierarchy ko02048

[CRISPR-Cas system]
Universal Cas proteins
  K15342 cas1; CRISP-associated protein Cas1
  K09951 cas2; CRISPR-associated protein Cas2
Type I CRISPR-Cas system
  Type I signiture cas proteins
    K07012 cas3; CRISPR-associated endonuclease/helicase Cas3 [EC:3.1.-.- 5.6.2.4]
    K07475 cas3; CRISPR-associated endonuclease Cas3-HD [EC:3.1.-.-]
  Subtype I-A factors
    K19085 csa1; CRISPR-associated protein Csa1
    K19074 csa2; CRISPR-associated protein Csa2
    K07725 csa3; CRISPR-associated protein Csa3
    K19086 csa4, cas8a2; CRISPR-associated protein Csa4
    K19087 csa5; CRISPR-associated protein Csa5
    K19088 cst1, cas8a; CRISPR-associated protein Cst1
    K19075 cst2, cas7; CRISPR-associated protein Cst2
    K07464 cas4; CRISPR-associated exonuclease Cas4 [EC:3.1.12.1]
    K19089 cas5a_b_c; CRISPR-associated protein Cas5a/b/c
    K19090 cas5t; CRISPR-associated protein Cas5t
    K19091 cas6; CRISPR-associated endoribonuclease Cas6 [EC:3.1.-.-]
  Subtype I-B factors
    K19114 csh1; CRISPR-associated protein Csh1
    K19115 csh2; CRISPR-associated protein Csh2
    K07464 cas4; CRISPR-associated exonuclease Cas4 [EC:3.1.12.1]
    K19116 cas5h; CRISPR-associated protein Cas5h
  Subtype I-C factors
    K19117 csd1, cas8c; CRISPR-associated protein Csd1
    K19118 csd2, cas7; CRISPR-associated protein Csd2
    K07464 cas4; CRISPR-associated exonuclease Cas4 [EC:3.1.12.1]
    K19119 cas5d; CRISPR-associated protein Cas5d
  Subtype I-D factors
    K19120 csc1; CRISPR-associated protein Csc1
    K19121 csc2; CRISPR-associated protein Csc2
    K19122 csc3; CRISPR-associated protein Csc3
    K07464 cas4; CRISPR-associated exonuclease Cas4 [EC:3.1.12.1]
    K19091 cas6; CRISPR-associated endoribonuclease Cas6 [EC:3.1.-.-]
  Subtype I-E factors
    K19123 casA, cse1; CRISPR system Cascade subunit CasA
    K19046 casB, cse2; CRISPR system Cascade subunit CasB
    K19124 casC, cse4; CRISPR system Cascade subunit CasC
    K19125 casD, cse5; CRISPR system Cascade subunit CasD
    K19126 casE, cse3; CRISPR system Cascade subunit CasE
  Subtype I-F factors
    K19127 csy1; CRISPR-associated protein Csy1
    K19128 csy2; CRISPR-associated protein Csy2
    K19129 csy3; CRISPR-associated protein Csy3
    K19130 csy4, cas6f; CRISPR-associated endonuclease Csy4 [EC:3.1.-.-]
  Subtype I-U factors
    K19131 csb1; CRISPR-associated protein Csb1
    K19132 csb2; CRISPR-associated protein Csb2
    K19133 csb3; CRISPR-associated protein Csb3
    K19134 csx10; CRISPR-associated protein Csx10
    K19135 csx14; CRISPR-associated protein Csx14
    K19136 csx17; CRISPR-associated protein Csx17
Type II CRISPR-Cas system
  Type II signiture cas proteins
    K09952 csn1, cas9; CRISPR-associated endonuclease Csn1 [EC:3.1.-.-]
  Subtype II-A factors
    K19137 csn2; CRISPR-associated protein Csn2
  Subtype II-B factors
    K07464 cas4; CRISPR-associated exonuclease Cas4 [EC:3.1.12.1]
Type III CRISPR-Cas system
  Type III signiture cas proteins
    K07016 csm1, cas10; CRISPR-associated protein Csm1
  Subtype III-A factors
    K19138 csm2; CRISPR-associated protein Csm2
    K09002 csm3; CRISPR-associated protein Csm3
    K19139 csm4; CRISPR-associated protein Csm4
    K19140 csm5; CRISPR-associated protein Csm5
  Subtype III-B factors
    K07061 cmr1; CRISPR-associated protein Cmr1
    K19076 cmr2, cas10; CRISPR-associated protein Cmr2
    K09127 cmr3; CRISPR-associated protein Cmr3
    K09000 cmr4; CRISPR-associated protein Cmr4
    K19141 cmr5; CRISPR-associated protein Cmr5
    K19142 cmr6; CRISPR-associated protein Cmr6
  Subtype III-U factors
    K19143 csx1; CRISPR-associated protein Csx1
    K19144 csx3; CRISPR-associated protein Csx3
    K19145 csx16; CRISPR-associated protein Csx16
    K19146 csaX; CRISPR-associated protein CsaX

[Restriction and modification system (R-M system)]
Type I R-M system
  K01153 hsdR; type I restriction enzyme, R subunit [EC:3.1.21.3]
  K01154 hsdS; type I restriction enzyme, S subunit [EC:3.1.21.3]
  K03427 hsdM; type I restriction enzyme M protein [EC:2.1.1.72]
Type II R-M system
  Restriction endonucleases
    K01155 E3.1.21.4; type II restriction enzyme [EC:3.1.21.4]
  DNA methyltransferases
    K06223 dam; DNA adenine methylase [EC:2.1.1.72]
    K13581 ccrM; modification methylase [EC:2.1.1.72]
    K07317 K07317; adenine-specific DNA-methyltransferase [EC:2.1.1.72]
    K07318 K07318; adenine-specific DNA-methyltransferase [EC:2.1.1.72]
    K07319 yhdJ; adenine-specific DNA-methyltransferase [EC:2.1.1.72]
    K00571 E2.1.1.72; site-specific DNA-methyltransferase (adenine-specific) [EC:2.1.1.72]
    K00558 DNMT1, dcm; DNA (cytosine-5)-methyltransferase 1 [EC:2.1.1.37]
    K00590 E2.1.1.113; site-specific DNA-methyltransferase (cytosine-N4-specific) [EC:2.1.1.113]
    K24451 zim; modification methylase
Type III R-M system
  K01156 res; type III restriction enzyme [EC:3.1.21.5]
  K07316 mod; adenine-specific DNA-methyltransferase [EC:2.1.1.72]
Type IV R-M system
  K07451 mcrA; 5-methylcytosine-specific restriction enzyme A [EC:3.1.21.-]
  K07452 mcrB; 5-methylcytosine-specific restriction enzyme B [EC:3.1.21.-]
  K19147 mcrC; 5-methylcytosine-specific restriction enzyme subunit McrC
  K07448 mrr; restriction system protein

[Toxin-antitoxin system (TA system)]
Type I TA system
  Hok-Sok
    K18920 hokA; protein HokA
    K18921 hokB; protein HokB
    K18919 hokC_D; protein HokC/D
    K18922 hokE; protein HokE
    K18870 sokB; sRNA antisense regulator of MokB and HokB protein
    K18871 sokC; sRNA antisense regulator of MokC and HokC protein
  SymE-SymR
    K19048 symE; toxic protein SymE
    K18524 symR; sRNA antisense regulator of SymE protein
  Ldr-Rdl
    K18862 ldrA_B_C_D; small toxic polypeptide LdrA/B/C/D
    K18863 rdlA_B_C_D; sRNA antisense regulator of LdrA/B/C/D protein
  TisB-IstR
    K19148 tisB; small toxic protein TisB
    K18526 istR; sRNA antisense regulator of TisB protein
  Ibs-Sib
    K19149 ibsA; small toxic protein IbsA
    K19150 ibsB; small toxic protein IbsB
    K19151 ibsC; small toxic protein IbsC
    K19152 ibsD; small toxic protein IbsD
    K19153 ibsE; small toxic protein IbsE
    K18864 sibA; sRNA antisense regulator of IbsA protein
    K18865 sibB; sRNA antisense regulator of IbsB protein
    K18867 sibC; sRNA antisense regulator of IbsC protein
    K18868 sibD; sRNA antisense regulator of IbsD protein
    K18869 sibE; sRNA antisense regulator of IbsE protein
  ShoB-OhsC
    K19154 shoB; small toxic protein ShoB
    K18872 ohsC; sRNA antisense regulator of ShoB protein
  RalR-RalA
    K19779 ralR; endodeoxyribonuclease RalR [EC:3.1.-.-]
    K19780 ralA, rcbA; antisense regulator of RalR protein
Type II TA system
  MazF-MazE
    K07171 mazF, ndoA, chpA; mRNA interferase MazF [EC:3.1.-.-]
    K07172 mazE, chpAI; antitoxin MazE
    K26981 mazE1; antitoxin MazE1
    K26982 mazE2; antitoxin MazE2
    K26983 mazE3; antitoxin MazE3
    K26984 mazE4; antitoxin MazE4
    K26985 mazE5; antitoxin MazE5
    K26986 mazE6; antitoxin MazE6
    K26987 mazE7; antitoxin MazE7
    K26988 mazE8; antitoxin MazE8
    K26989 mazE9; antitoxin MazE9
    K07723 ndoAI; CopG family transcriptional regulator / antitoxin EndoAI
  ChpB-ChpS
    K18841 chpB, chpBK; mRNA interferase ChpB [EC:3.1.-.-]
    K18842 chpS, chpBI; antitoxin ChpS
  YhaV-PrlF
    K19155 yhaV; toxin YhaV [EC:3.1.-.-]
    K19156 prlF, sohA; antitoxin PrlF
  RelE/StbE-RelB/StbD
    K06218 relE, stbE; mRNA interferase RelE/StbE
    K18918 relB; RHH-type transcriptional regulator, rel operon repressor / antitoxin RelB
    K18923 stbD; antitoxin StbD
    K28297 relB_F; antitoxin RelB/F
  YafQ-dinJ
    K19157 yafQ; mRNA interferase YafQ [EC:3.1.-.-]
    K07473 dinJ; DNA-damage-inducible protein J
  YoeB-YefM
    K19158 yoeB; toxin YoeB [EC:3.1.-.-]
    K19159 yefM; antitoxin YefM
  HipA-HipB
    K07154 hipA; serine/threonine-protein kinase HipA [EC:2.7.11.1]
    K15773 hipB; HTH-type transcriptional regulator / antitoxin HipB
  HicA-HicB
    K07339 hicA; mRNA interferase HicA [EC:3.1.-.-]
    K18843 hicB; antitoxin HicB
  YafO-YafN
    K19160 yafO; mRNA interferase YafO [EC:3.1.-.-]
    K19161 yafN; antitoxin YafN
  PspC-PspB
    K03973 pspC; phage shock protein C
    K03970 pspB; phage shock protein B
  CcdB-CcdA
    K19163 ccdB; toxin CcdB
    K19164 ccdA; antitoxin CcdA
  ParE-ParD
    K19092 parE1_3_4; toxin ParE1/3/4
    K19093 parE2; toxin ParE2
    K07746 parD1_3_4; antitoxin ParD1/3/4
    K19094 parD2; antitoxin ParD2
  Doc-Phd
    K07341 doc; death on curing protein
    K19165 phd; antitoxin Phd
  HigB-HigA
    K19166 higB; mRNA interferase HigB [EC:3.1.-.-]
    K07334 higB-1; toxin HigB-1
    K28253 higB1; endoribonuclease HigB1
    K18831 higA; HTH-type transcriptional regulator / antitoxin HigA
    K21498 higA-1; antitoxin HigA-1
    K28254 higA1; antitoxin HigA1
  MqsR-MqsA
    K13651 mqsR; motility quorum-sensing regulator / GCU-specific mRNA interferase toxin
    K13655 mqsA; HTH-type transcriptional regulator / antitoxin MqsA
  VapC-VapB
    K18828 mvpA, vapC; tRNA(fMet)-specific endonuclease VapC [EC:3.1.-.-]
    K18829 mvpT, vapB; antitoxin VapB
    K28141 vapC1S; ribonuclease VapC1/3/9/12 [EC:3.1.-.-]
    K28142 vapB1; antitoxin VapB1
    K28255 vapB3; antitoxin VapB3
    K28256 vapB9; antitoxin VapB9
    K28257 vapB12; antitoxin VapB12
    K28147 vapC2S; ribonuclease VapC2/6/11/15/17/18/21/51 [EC:3.1.-.-]
    K28148 vapB2; antitoxin VapB2
    K28152 vapB6S; antitoxin VapB6/11/15/18/21
    K28259 vapB17; antitoxin VapB17
    K28149 vapC4_5_8; ribonuclease VapC4/5/8 [EC:3.1.-.-]
    K28150 vapB4_5; antitoxin VapB4/5
    K28258 vapB8; antitoxin VapB8
    K28262 vapC7_13_23; ribonuclease VapC7/13/23 [EC:3.1.-.-]
    K28263 vapB7; antitoxin VapB7
    K28264 vapB13; antitoxin VapB13
    K28265 vapB23; antitoxin VapB23
    K28260 vapC10_19_32; ribonuclease VapC10/19/32 [EC:3.1.-.-]
    K28266 vapB10_19; antitoxin VapB10/19
    K28267 vapB32; antitoxin VapB32
    K28268 vapC14; ribonuclease VapC14 [EC:3.1.-.-]
    K28269 vapB14; antitoxin VapB14
    K28151 vapC16; ribonuclease VapC16 [EC:3.1.-.-]
    K28270 vapB16; antitoxin VapB16
    K28277 vapC20; ribonuclease VapC20 [EC:3.1.-.-]
    K28278 vapB20; antitoxin VapB20
    K28279 vapC22; ribonuclease VapC22 [EC:3.1.-.-]
    K28280 vapB22; antitoxin VapB22
    K28143 vapC24S; ribonuclease VapC24/25/29/31/33/37/38/39/41/43/44/48 [EC:3.1.-.-]
    K28144 vapB24S; antitoxin VapB24/25/29/31/33/37/38/39/41/43/44/48
    K28282 vapC26; ribonuclease VapC26 [EC:3.1.-.-]
    K28283 vapB26; antitoxin VapB26
    K28272 vapC27_40; ribonuclease VapC27/40 [EC:3.1.-.-]
    K28273 vapB27_40; ribonuclease VapB27/40
    K19686 vapC28S; ribonuclease VapC28/30/34/36/42 [EC:3.1.-.-]
    K19687 vapB28S; antitoxin VapB28/30/34/36/42
    K28275 vapC35S; ribonuclease VapC35/45/46/47 [EC:3.1.-.-]
    K28276 vapB35S; antitoxin VapB35/45/46/47
  PezT-PezA
    K16214 pezT; UDP-N-acetylglucosamine kinase [EC:2.7.1.176]
    K18830 pezA; HTH-type transcriptional regulator / antitoxin PezA
  YobL-YobK
    K21487 yobL; toxin YobL [EC:3.1.-.-]
    K21488 yobK; antitoxin YobK
  YokI-YokJ
    K21489 yokI; toxin YokI [EC:3.1.-.-]
    K21490 yokJ; antitoxin YokJ
  YqcG-YqcF
    K21491 yqcG; toxin YqcG [EC:3.1.-.-]
    K21492 yqcF; antitoxin YqcF
  YxiD-YxxD
    K21493 yxiD; toxin YxiD [EC:3.1.-.-]
    K21494 yxxD; antitoxin YxxD
  FitB-FitA
    K07062 fitB; toxin FitB [EC:3.1.-.-]
    K21495 fitA; antitoxin FitA
  BC_0920-BC_0921
    K21496 BC_0920; toxin [EC:3.1.-.-]
    K21497 BC_0921; antitoxin
  SpoIISA-SpoIISB
    K06388 spoIISA; stage II sporulation protein SA
    K06389 spoIISB; stage II sporulation protein SB
  Tse6-Tsi6
    K28299 tse6; NAD(P)(+) glycohydrolase toxin Tse6 [EC:3.2.2.5]
    K28300 tsi6; immune protein Tsi6
  Type II TA system related factors
    K19334 tabA; biofilm protein TabA
    K13650 mcbA; MqsR-controlled colanic acid and biofilm protein A
    K12148 bssS; biofilm regulator BssS
    K19688 bssR; biofilm regulator BssR
    K12151 bhsA; multiple stress resistance protein BhsA
    K03531 ftsZ; cell division protein FtsZ
    K03569 mreB; rod shape-determining protein MreB and related proteins
    K02621 parC; topoisomerase IV subunit A [EC:5.6.2.2]
    K02622 parE; topoisomerase IV subunit B [EC:5.6.2.2]
    K01885 EARS, gltX; glutamyl-tRNA synthetase [EC:6.1.1.17]
    K07060 nob1; endoribonuclease Nob1 [EC:3.1.-.-]
Type III TA system
  AbiQ system
    K19167 abiQ; protein AbiQ
Type IV TA system
  YeeV-YeeU
    K18837 cbtA; cytoskeleton-binding toxin CbtA and related proteins
    K18838 cbeA; cytoskeleton bundling-enhancing protein CbeA and related proteins
  CptA-CptB
    K19168 cptA; toxin CptA
    K09159 cptB; antitoxin CptB
  AbiEii-AbiEi
    K09144 abiEii; nucleotidyl transferase AbiEii/AbiGii toxin family protein
    K28193 abiEi; AbiEi antitoxin C-terminal domain-containing protein
Type V TA system
  GhoT-GhoS
    K18839 ghoT; toxin GhoT
    K18840 ghoS; antitoxin GhoS
  Other GhoT/OrtT toxin family protein
    K28274 ortT; orphan toxin OrtT
Type VI TA system
  SocB-SocA
    K28190 socB; DNA replication inhibitor toxin SocB
    K28191 socA; antitoxin SocA
Type VII TA system
  Hha-TomB
    K05839 hha; haemolysin expression modulating protein
    K19162 tomB; hha toxicity modulator TomB
  TglT-TakA
    K28188 tglT; guanylyltransferase TglT toxin
    K28189 takA; serine protein kinase TakA antitoxin
  HepT-MntA
    K28186 hepT; HepT family RNase toxin
    K28187 mntA; MntA family adenylyltransferase antitoxin
Type VIII TA system
  SdsR-RyeA
    K28181 sdsR, ryeB; small regulatory RNA SdsR
    K28182 ryeA; small antisense RNA RyeA

[DNA phosphothiolation system]
Sulfur modification proteins
  K04487 iscS, NFS1; cysteine desulfurase [EC:2.8.1.7]
  K19169 dndB; DNA sulfur modification protein DndB
  K19170 dndC; DNA sulfur modification protein DndC
  K19171 dndD; DNA sulfur modification protein DndD
  K19172 dndE; DNA sulfur modification protein DndE
DNA phosphorothioation-dependent restriction proteins
  K19173 dptF; DNA phosphorothioation-dependent restriction protein DptF
  K19174 dptG; DNA phosphorothioation-dependent restriction protein DptG
  K19175 dptH; DNA phosphorothioation-dependent restriction protein DptH
